Transport systems of one family in the Transporter Classification Database (α-Type Channels).

Substrates: chloride
  Protein: XBA97707.1

Substrates: chloride
  Protein: I0E097

This is The sh viroporin protein of mumps virus (shvp) family (TC 1.A.160).